Organism: Bos taurus
Type: enzyme
EC: 1.1.1.170
General function: Cell wall/membrane/envelope biogenesis
Specific function: Involved in the sequential removal of two C-4 methyl groups in post-squalene cholesterol biosynthesis.

Reactions
4a-Methylzymosterol-4-carboxylic acid + NADP => 3-Keto-4-methylzymosterol + NADPH + Carbon dioxide

Pathways
Steroid Biosynthesis (SMP0087233); Zymosterol biosynthesis; Zymosterol from lanosterol: step 4/6

Associated metabolites
NAD

Protein: Sterol-4-alpha-carboxylate 3-dehydrogenase, decarboxylating (gene NSDHL, UniProt Q3ZBE9, BMDBP01014)